TetR/AcrR family transcriptional regulator, macrolide resistance operon repressor
KEGG ortholog K19060
Symbol: mphR

Functional classification
  KEGG Orthology (KO) > Brite Hierarchies > Protein families: genetic information processing > Transcription factors
  Transcription factors > Prokaryotic type > Helix-turn-helix > TetR/AcrR family

Cross-references
  COG: COG1309

References
  Noguchi N et al. Regulation of transcription of the mph(A) gene for macrolide 2'-phosphotransferase I in Escherichia coli: characterization of the regulatory gene mphR(A). J Bacteriol 182:5052-8 (2000) PMID:10960087
